Pathway figure: Metabolic pathway of arachidonic acid (AA), icosapentaenoic acid (EPA) and docosahexaenoic acid (DHA)
Paper: The profile of urinary lipid metabolites in cats. Yui KOBAYASHI, et al. J Vet Med Sci. 2020 Jul;82(7):1017-1020. PMC7399318, F1

Caption: Metabolic pathway of arachidonic acid (AA), icosapentaenoic acid (EPA) and docosahexaenoic acid (DHA). AA (A), EPA (B) and DHA (C) metabolic pathway classified by cyclooxygenase (COX), lipoxygenase (LOX), cytochrome P450 (CYP) or non-enzymatic oxidation (large black square). A black circle indicates analyzed lipid metabolite in urine of healthy cats. A black filled circle indicates detected metabolite. A black open circle indicates non-detected metabolite. A small black square indicates non-assessed metabolite.
